MNXR129901: reaction in the MetaNetX namespace

Reaction: 2-Aminobenzoyl-KLR + VSKQ-N-(2,4-dinitrophenyl)ethylenediamine = 2-Aminobenzoyl-KLRVSKQ-N-(2,4-dinitrophenyl)ethylenediamine + H2O
Not balanced or not checked.
EC numbers: 3.4.21

The same reaction in each source database:
- SABIO-RK 10635: H2O + 2-Aminobenzoyl-KLRVSKQ-N-(2,4-dinitrophenyl)ethylenediamine = 2-Aminobenzoyl-KLR + VSKQ-N-(2,4-dinitrophenyl)ethylenediamine
